References for The Hapless2 Male Gamete Fusion Factor (Fusexin) Family (TC 1.N.3)
============================================================

Cole, E.S., D. Cassidy-Hanley, J. Fricke Pinello, H. Zeng, M. Hsueh, D. Kolbin, C. Ozzello, T. Giddings, Jr, M. Winey, and T.G. Clark. (2014). Function of the male-gamete-specific fusion protein HAP2 in a seven-sexed ciliate. Curr. Biol. 24: 2168-2173.
Fédry, J., Y. Liu, G. Péhau-Arnaudet, J. Pei, W. Li, M.A. Tortorici, F. Traincard, A. Meola, G. Bricogne, N.V. Grishin, W.J. Snell, F.A. Rey, and T. Krey. (2017). The Ancient Gamete Fusogen HAP2 Is a Eukaryotic Class II Fusion Protein. Cell 168: 904-915.e10.
Hernández, J.M. and B. Podbilewicz. (2017). The hallmarks of cell-cell fusion. Development 144: 4481-4495.
Liu, Y., R. Tewari, J. Ning, A.M. Blagborough, S. Garbom, J. Pei, N.V. Grishin, R.E. Steele, R.E. Sinden, W.J. Snell, and O. Billker. (2008). The conserved plant sterility gene HAP2 functions after attachment of fusogenic membranes in Chlamydomonas and Plasmodium gametes. Genes Dev. 22: 1051-1068.
Mori, T., H. Kuroiwa, T. Higashiyama, and T. Kuroiwa. (2006). GENERATIVE CELL SPECIFIC 1 is essential for angiosperm fertilization. Nat. Cell Biol. 8: 64-71.
Ning, J., T.D. Otto, C. Pfander, F. Schwach, M. Brochet, E. Bushell, D. Goulding, M. Sanders, P.A. Lefebvre, J. Pei, N.V. Grishin, G. Vanderlaan, O. Billker, and W.J. Snell. (2013). Comparative genomics in Chlamydomonas and Plasmodium identifies an ancient nuclear envelope protein family essential for sexual reproduction in protists, fungi, plants, and vertebrates. Genes Dev. 27: 1198-1215.
Pinello, J.F., A.L. Lai, J.K. Millet, D. Cassidy-Hanley, J.H. Freed, and T.G. Clark. (2017). Structure-Function Studies Link Class II Viral Fusogens with the Ancestral Gamete Fusion Protein HAP2. Curr. Biol. 27: 651-660.
Sprunck, S., S. Rademacher, F. Vogler, J. Gheyselinck, U. Grossniklaus, and T. Dresselhaus. (2012). Egg cell-secreted EC1 triggers sperm cell activation during double fertilization. Science 338: 1093-1097.
Steele, R.E. and C.E. Dana. (2009). Evolutionary history of the HAP2/GCS1 gene and sexual reproduction in metazoans. PLoS One 4: e7680.
Valansi, C., D. Moi, E. Leikina, E. Matveev, M. Graña, L.V. Chernomordik, H. Romero, P.S. Aguilar, and B. Podbilewicz. (2017). Arabidopsis HAP2/GCS1 is a gamete fusion protein homologous to somatic and viral fusogens. J. Cell Biol. 216: 571-581.
von Besser, K., A.C. Frank, M.A. Johnson, and D. Preuss. (2006). Arabidopsis HAP2 (GCS1) is a sperm-specific gene required for pollen tube guidance and fertilization. Development 133: 4761-4769.
Wong, J.L., A.R. Leydon, and M.A. Johnson. (2010). HAP2(GCS1)-dependent gamete fusion requires a positively charged carboxy-terminal domain. PLoS Genet 6: e1000882.